Curated chemical-gene interactions, Comparative Toxicogenomics Database
Organism: Sus scrofa

Interactions in context:
- the compound inhibits the reaction [1H-(1,2,4)oxadiazolo(4,3-a)quinoxalin-1-one results in increased degradation of GUCY1B1 protein] (PMID 19466990)

Compound: zinc protoporphyrin (MeSH C017803)
